Pathway figure: Characterization and Interaction Analysis of the Secondary Cell Wall Synthesis-Related Transcription Factor PmMYB7 in Pinus massoniana Lamb.
Paper: Characterization and Interaction Analysis of the Secondary Cell Wall Synthesis-Related Transcription Factor PmMYB7 in Pinus massoniana Lamb. Peizhen Chen, et al. Int J Mol Sci. 2022 Feb;23(4):2079. PMC8877852, F1
Candidate Homo sapiens genes, from OCR of the figure and alias matching: COMT, AMT, CAD

Caption: The general lignin biosynthesis pathway [,]. The red arrows indicate the main metabolic flux. PAL, phenylalanine ammonia-lyase; C4H, cinnamate 4-hydroxylase; C3H, p-coumaroyl-CoA 3-hydroxylase; 4CL, p-coumarate CoA ligase; HCT, hydroxycinnamoyltransferase; CSE, caffeoyl shikimate esterase; CCoAOMT, caffeoyl-CoA O-methyltransferase; CCR, cinnamoyl-CoA reductase; CAld5H, coniferaldehyde 5-hydroxylase; COMT, caffeic acid 3-O-methyltransferase; CAD, cinnamyl alcohol dehydrogenase; POD, peroxidase; LAC, laccase. p-coumaryl alcohol (H monolignol), coniferyl alcohol (G monolignol) and sinapyl alcohol (S monolignol) are marked in red.
